Ortholog: demethylphylloquinol methyltransferase
KEGG ortholog K23095
Symbol: MENG, menG
EC: 2.1.1.329

[Reactions catalysed]
Demethylphylloquinol + S-Adenosyl-L-methionine <=> Phylloquinol + S-Adenosyl-L-homocysteine (R04994)

[Pathways]
Ubiquinone and other terpenoid-quinone biosynthesis (map00130)
Metabolic pathways (map01100)
Biosynthesis of secondary metabolites (map01110)
Biosynthesis of cofactors (map01240)

[Modules]
Phylloquinone biosynthesis, chorismate (+ phytyl-PP) => phylloquinol (M00932)

[Functional classification]
Enzymes > 2. Transferases > 2.1  Transferring one-carbon groups > 2.1.1  Methyltransferases > 2.1.1.329  demethylphylloquinol methyltransferase

[Genes in model organisms]
Arabidopsis thaliana (thale cress): MENG
Oryza sativa japonica (Japanese rice): 9270356
Synechocystis sp. PCC 6803: gerCb

[Cross-references]
COG: COG2226

[References]
Fatihi A et al. A Dedicated Type II NADPH Dehydrogenase Performs the Penultimate Step in the Biosynthesis of Vitamin K1 in Synechocystis and Arabidopsis. Plant Cell 27:1730-41 (2015) PMID:26023160
